Organism: Homo sapiens
Source: UniProt location, location

Members (91):
AADAC, ACSL1, ACSL3, ACSL4, ACSL6, ALDH3A2, C8orf17, CYB5A, CYP17A1, CYP19A1, CYP1A1, CYP1A2, CYP1B1, CYP21A2, CYP26A1, CYP26B1, CYP2A13, CYP2A6, CYP2A7, CYP2B6, CYP2C18, CYP2C19, CYP2C8, CYP2C9, CYP2D6, CYP2E1, CYP2F1, CYP2J2, CYP2R1, CYP2S1, CYP2U1, CYP2W1, CYP39A1, CYP3A4, CYP3A43, CYP3A5, CYP3A7, CYP46A1, CYP4A11, CYP4A22, CYP4B1, CYP4F11, CYP4F12, CYP4F2, CYP4F22, CYP4F3, CYP4F8, CYP4X1, CYP4Z1, CYP51A1
CYP7A1, CYP7B1, CYP8B1, DHRS9, DNAJC1, DSE, EPHX1, EPHX3, FA2H, FBXO2, FLRT2, FMO2, FMO3, FMO4, FMO5, FMO6P, HMOX2, HPS6, HSD17B6, LRRC59, MGST2, MTOR, NAT8L, NEU4, PGRMC1, POMP, PTGS1, PTGS2, RDH10, RDH16, RPE65, SEC16A, SQLE, SRD5A1, SRD5A2, TAPBPL, TFPI, TM7SF2, UGT2B10, UGT2B11, VAC14

Category: Microsome membrane